Cdc73 (MGI:MGI:2384876)
Organism: Mus musculus
Type: Gene Ontology causal activity model

Annotated activities:
- Cdc73 acts causally upstream of or within regulation of transcription by RNA polymerase II [PMID 18212049]
- Cdc73 acts causally upstream of or within negative regulation of apoptotic process [PMID 18212049]
- Cdc73 acts causally upstream of or within regulation of cell growth [PMID 18212049]
- Cdc73 has protein binding; input Leo1 [PMID 22252316]